MNXR129806: transketolase

Reaction: D-glyceraldehyde 3-phosphate (MNXM1372045) + D-erythrose (MNXM737002) = D-xylulose 5-phosphate (MNXM186) + acetaldehyde (MNXM75)
Not balanced or not checked.
Compounds:
- D-glyceraldehyde 3-phosphate (MNXM1372045; chebi:59776), C3H5O6P, charge -2, SMILES O=C[C@H](O)COP(=O)([O-])[O-]
- D-erythrose (MNXM737002; chebi:27904), C4H8O4, charge 0, SMILES O=C[C@H](O)[C@H](O)CO
- D-xylulose 5-phosphate (MNXM186; chebi:57737), C5H9O8P, charge -2, SMILES O=C(CO)[C@@H](O)[C@H](O)COP(=O)([O-])[O-]
- acetaldehyde (MNXM75; chebi:15343), C2H4O, charge 0, SMILES CC=O
EC numbers: 2.2.1.1 (transketolase)

The same reaction in each source database:
- SABIO-RK 10532: Acetaldehyde + D-Xylulose 5-phosphate = D-Glyceraldehyde 3-phosphate + D-Erythrose
